Wnt signaling
Role of microRNAs in the main molecular pathways of hepatocellular carcinoma. Francesco Vasuri, et al. World J Gastroenterol. 2018 Jul 7;24(25):2647-2660. PMC6034147, Figure 1

Wnt signaling. MicroRNAs deregulated in hepatocellular carcinoma and involved in Wnt signaling pathway.

Automatic matches of the figure's words to Homo sapiens gene names (unchecked): WNT3, CTNNB1, APC, MTOR, IGF2BP1, KLF4
